Pathway figure: Proposed biosynthetic pathway of cucurbitacin F in Hemsleya chinensis
Paper: Biosynthetic pathway of prescription cucurbitacin IIa and high-level production of key triterpenoid intermediates in engineered yeast and tobacco. Geng Chen, et al. Plant Commun. 2024 Jun 10;5(6). PMC11211238, F1

Caption: Proposed biosynthetic pathway of cucurbitacin F in Hemsleya chinensis.The blue arrows indicate the proposed cucurbitacin F biosynthetic pathway, and the green arrows indicate proposed phytosterol and pentacyclic triterpene biosynthetic pathways. Dotted arrows indicate one or multiple proposed reactions steps; solid arrows indicate identified reactions. Enzymes identified in this study are in blue, and unidentified enzymes are in red. Enzyme abbreviations: SE, squalene epoxidase; OSC, oxidosqualene cyclase; CYP450, cytochrome P450 monooxygenase; AT, BAHD-acetyltransferase. Other abbreviations: CBC, chair-boat-chair; CCC, chair-chair-chair
